The role of NAC transcription factors in the herbivore/biotic and abiotic response signaling pathway
Roles of NAC transcription factors in the regulation of biotic and abiotic stress responses in plants. Mohammed Nuruzzaman, et al. Front Microbiol. 2013;4:248. PMC3759801, F5

The role of NAC transcription factors in the herbivore/biotic and abiotic response signaling pathway. Key to all colors: OsNAC6/SNAC1, yellow; ANAC019/ANAC055, green; ATAF1/ATAF2, black; TaNAC8, red; SiNAC, purple; RD26/ANAC072, blue. Abbreviations: ABA, abscisic acid; ANAC, Arabidopsis thaliana NAC; JA, jasmonic acid; Et, ethylene; and SA, salicylic acid.
